# Cyp39a1, cytochrome P450, family 39, subfamily a, polypeptide 1 (Rattus norvegicus)

Lipid-related gene in the LIPID MAPS Proteome Database (LMP013204). Gene ID 301264. UniProt D4AE09.

Alternate names: 24-hydroxycholesterol 7-alpha-hydroxylase;
Map Location: 9q12
KEGG pathways: Primary bile acid biosynthesis
Reactome pathways: Bile acid and bile salt metabolism; Biological oxidations; Cytochrome P450 - arranged by substrate type; Endogenous sterols; Metabolism; Metabolism of lipids and lipoproteins; Phase 1 - Functionalization of compounds; Synthesis of bile acids and bile salts; Synthesis of bile acids and bile salts via 24-hydroxycholesterol
GO function: heme binding (IEA); iron ion binding (IEA); oxysterol 7-alpha-hydroxylase activity (IEA); steroid 7-alpha-hydroxylase activity (IEA)
GO process: bile acid biosynthetic process (IEA); cholesterol catabolic process (IEA)
Domains: Cytochrome P450; Cytochrome P450, E-class, group IV